RBM14-RBM4 (Homo sapiens): relations recorded in Comparative Toxicogenomics Database

RBM14-RBM4 is affected by beryllium sulfate [PMID 35679967]; rotenone [PMID 29955902]; urethane [PMID 28818685].